Candidate Homo sapiens genes, from OCR of the figure and alias matching: PLA2G4A, PTGS1, PTGS2, PTGDS, PTGIS, HPGDS, PTGES, AKR1B1, PTGES2, AKR1C3, PTGES3, CBR1, HPGD, ABCC4, SLCO2A1

Caption: Cellular pathways of prostaglandin (PG) metabolism. A cell is depicted, showing enzymatic components (coloured boxes) involved in precursor prostaglandin synthesis, terminal prostaglandin synthesis, prostaglandin transport and prostaglandin inactivation, with reactions (thin arrows) and products (open circles).
Paper: Prostaglandin pathway gene expression in human placenta, amnion and choriodecidua is differentially affected by preterm and term labour and by uterine inflammation. Robert J Phillips, et al. BMC Pregnancy Childbirth. 2014;14:241-241. PMC4223419, F1
Pathway figure: Cellular pathways of prostaglandin (PG) metabolism
